methionine--tRNA ligase
Rhea reaction RHEA:13481 (part 3 of 3)

Enzyme classification: EC 6.1.1.10, methionine--tRNA ligase
Equation: tRNA(Met) + L-methionine + ATP = L-methionyl-tRNA(Met) + AMP + diphosphate
Participants:
- tRNA(Met): GENERIC:9667; reactive part AMP 3'-end residue (CHEBI:78442)
- L-methionine [L-methionine zwitterion]: CHEBI:57844; formula C5H11NO2S, charge 0; SMILES CSCC[C@H]([NH3+])C(=O)[O-]
- ATP [ATP(4−)]: CHEBI:30616; formula C10H12N5O13P3, charge -4; SMILES Nc1ncnc2c1ncn2[C@@H]1O[C@H](COP(=O)([O-])OP(=O)([O-])OP(=O)([O-])[O-])[C@@H](O)[C@H]1O
- L-methionyl-tRNA(Met): GENERIC:9698; reactive part 3'-(L-methionyl)adenylyl group (CHEBI:78530)
- AMP [adenosine 5'-monophosphate(2−)]: CHEBI:456215; formula C10H12N5O7P, charge -2; SMILES Nc1ncnc2c1ncn2[C@@H]1O[C@H](COP(=O)([O-])[O-])[C@@H](O)[C@H]1O
- diphosphate [diphosphate(3−)]: CHEBI:33019; formula HO7P2, charge -3; SMILES O=P([O-])([O-])OP(=O)([O-])O
Reaction SMILES (left to right): *P(=O)([O-])OC[C@H]1O[C@@H](N2C=NC3=C(N)N=CN=C32)[C@H](O)[C@@H]1O.CSCC[C@H]([NH3+])C(=O)[O-].NC1=NC=NC2=C1N=CN2[C@@H]1O[C@H](COP(=O)([O-])OP(=O)([O-])OP(=O)([O-])[O-])[C@@H](O)[C@H]1O>>*P(=O)([O-])OC[C@H]1O[C@@H](N2C=NC3=C2N=CN=C3N)[C@H](O)[C@@H]1OC(=O)[C@@H]([NH3+])CCSC.NC1=NC=NC2=C1N=CN2[C@@H]1O[C@H](COP(=O)([O-])[O-])[C@@H](O)[C@H]1O.O=P([O-])([O-])OP(=O)([O-])O
Status: approved, chemically balanced.
Gene Ontology function: GO:0004825 methionine-tRNA ligase activity
Cross-references: EcoCyc METHIONINE--TRNA-LIGASE-RXN; MetaCyc METHIONINE--TRNA-LIGASE-RXN; KEGG R03659

- Pseudomonas aeruginosa (strain ATCC 15692 / DSM 22644 / CIP 104116 / JCM 14847 / LMG 12228 / 1C / PRS 101 / PAO1): metG, Methionine--tRNA ligase (Q9HYC7; physiological direction left-to-right; by sequence model)
- Pseudomonas aeruginosa (strain LESB58): metG, Methionine--tRNA ligase (B7UWJ8; physiological direction left-to-right; by sequence model)
- Pseudomonas aeruginosa (strain UCBPP-PA14): metG, Methionine--tRNA ligase (Q02QX1; physiological direction left-to-right; by sequence model)
- Pseudomonas entomophila (strain DSM 28517 / CCUG 61470 / CECT 7985 / L48): metG, Methionine--tRNA ligase (Q1IDZ3; physiological direction left-to-right; by sequence model)
- Pseudomonas fluorescens (strain ATCC BAA-477 / NRRL B-23932 / Pf-5): metG, Methionine--tRNA ligase (Q4K758; physiological direction left-to-right; by sequence model)
- Pseudomonas fluorescens (strain Pf0-1): metG, Methionine--tRNA ligase (Q3K7L0; physiological direction left-to-right; by sequence model)
- Pseudomonas fluorescens (strain SBW25): metG, Methionine--tRNA ligase (C3KBZ7; physiological direction left-to-right; by sequence model)
- Pseudomonas paraeruginosa (strain DSM 24068 / PA7) (Pseudomonas aeruginosa (strain PA7)): metG, Methionine--tRNA ligase (A6V1U3; physiological direction left-to-right; by sequence model)
- Pseudomonas putida (strain ATCC 47054 / DSM 6125 / CFBP 8728 / NCIMB 11950 / KT2440): metG, Methionine--tRNA ligase (Q88NV7; physiological direction left-to-right; by sequence model)
- Pseudomonas putida (strain ATCC 700007 / DSM 6899 / JCM 31910 / BCRC 17059 / LMG 24140 / F1): metG, Methionine--tRNA ligase (A5VZI8; physiological direction left-to-right; by sequence model)
- Pseudomonas putida (strain GB-1): metG, Methionine--tRNA ligase (B0KUD8; physiological direction left-to-right; by sequence model)
- Pseudomonas putida (strain W619): metG, Methionine--tRNA ligase (B1J1D1; physiological direction left-to-right; by sequence model)
- Pseudomonas savastanoi pv. phaseolicola (strain 1448A / Race 6) (Pseudomonas syringae pv. phaseolicola (strain 1448A / Race 6)): metG, Methionine--tRNA ligase (Q48LT7; physiological direction left-to-right; by sequence model)
- Pseudomonas syringae pv. syringae (strain B728a): metG, Methionine--tRNA ligase (Q4ZPK6; physiological direction left-to-right; by sequence model)
- Pseudomonas syringae pv. tomato (strain ATCC BAA-871 / DC3000): metG, Methionine--tRNA ligase (Q87XN0; physiological direction left-to-right; by sequence model)
- Psychrobacter arcticus (strain DSM 17307 / VKM B-2377 / 273-4): metG, Methionine--tRNA ligase (Q4FRS8; physiological direction left-to-right; by sequence model)
- Psychrobacter cryohalolentis (strain ATCC BAA-1226 / DSM 17306 / VKM B-2378 / K5): metG, Methionine--tRNA ligase (Q1QAD0; physiological direction left-to-right; by sequence model)
- Psychrobacter sp. (strain PRwf-1): metG, Methionine--tRNA ligase (A5WG58; physiological direction left-to-right; by sequence model)
- Psychromonas ingrahamii (strain DSM 17664 / CCUG 51855 / 37): metG, Methionine--tRNA ligase (A1SVA5; physiological direction left-to-right; by sequence model)
- Pyrobaculum aerophilum (strain ATCC 51768 / DSM 7523 / JCM 9630 / CIP 104966 / NBRC 100827 / IM2): metG, Methionine--tRNA ligase (Q8ZU56; physiological direction left-to-right; by sequence model)
- Pyrobaculum arsenaticum (strain DSM 13514 / JCM 11321 / PZ6): metG, Methionine--tRNA ligase (A4WKG3; physiological direction left-to-right; by sequence model)
- Pyrobaculum calidifontis (strain DSM 21063 / JCM 11548 / VA1): metG, Methionine--tRNA ligase (A3MVB7; physiological direction left-to-right; by sequence model)
- Pyrobaculum islandicum (strain DSM 4184 / JCM 9189 / GEO3): metG, Methionine--tRNA ligase (A1RRE2; physiological direction left-to-right; by sequence model)
- Pyrobaculum neutrophilum (strain DSM 2338 / JCM 9278 / NBRC 100436 / V24Sta) (Thermoproteus neutrophilus): metG, Methionine--tRNA ligase (B1YAZ7; physiological direction left-to-right; by sequence model)
- Pyrococcus abyssi (strain GE5 / Orsay): metG, Methionine--tRNA ligase (Q9V011; physiological direction left-to-right; by sequence model)
- Pyrococcus furiosus (strain ATCC 43587 / DSM 3638 / JCM 8422 / Vc1): metG, Methionine--tRNA ligase (Q8U221; physiological direction left-to-right; by sequence model)
- Pyrococcus horikoshii (strain ATCC 700860 / DSM 12428 / JCM 9974 / NBRC 100139 / OT-3): metG, Methionine--tRNA ligase (O58721; physiological direction left-to-right; by sequence model)
- Ralstonia nicotianae (strain ATCC BAA-1114 / GMI1000) (Ralstonia solanacearum): metG, Methionine--tRNA ligase (Q8XWT9; physiological direction left-to-right; by sequence model)
- Rhizobium meliloti (strain 1021) (Ensifer meliloti) (Sinorhizobium meliloti): metG, Methionine--tRNA ligase (Q92PX0; physiological direction left-to-right; by sequence model)
- Rhodopirellula baltica (strain DSM 10527 / NCIMB 13988 / SH1): metG, Methionine--tRNA ligase (Q7URP3; physiological direction left-to-right; by sequence model)
- Rickettsia bellii (strain RML369-C): metG, Methionine--tRNA ligase (Q1RJZ5; physiological direction left-to-right; by sequence model)
- Rickettsia conorii (strain ATCC VR-613 / Malish 7): metG, Methionine--tRNA ligase (Q92GS6; physiological direction left-to-right; by sequence model)
- Rickettsia felis (strain ATCC VR-1525 / URRWXCal2) (Rickettsia azadi): metG, Methionine--tRNA ligase (Q4UMX2; physiological direction left-to-right; by sequence model)
- Rickettsia prowazekii (strain Madrid E): metG, Methionine--tRNA ligase (Q9ZCP0; physiological direction left-to-right; by sequence model)
- Rickettsia typhi (strain ATCC VR-144 / Wilmington): metG, Methionine--tRNA ligase (Q68W54; physiological direction left-to-right; by sequence model)
- Roseiflexus castenholzii (strain DSM 13941 / HLO8): metG, Methionine--tRNA ligase (A7NND5; physiological direction left-to-right; by sequence model)
- Roseiflexus sp. (strain RS-1): metG, Methionine--tRNA ligase (A5UUW9; physiological direction left-to-right; by sequence model)
- Roseobacter denitrificans (strain ATCC 33942 / OCh 114) (Erythrobacter sp. (strain OCh 114)) (Roseobacter denitrificans): metG, Methionine--tRNA ligase (Q166L9; physiological direction left-to-right; by sequence model)
- Rubrobacter xylanophilus (strain DSM 9941 / JCM 11954 / NBRC 16129 / PRD-1): metG, Methionine--tRNA ligase (Q1AST1; physiological direction left-to-right; by sequence model)
- Ruegeria pomeroyi (strain ATCC 700808 / DSM 15171 / DSS-3) (Silicibacter pomeroyi): metG, Methionine--tRNA ligase (Q5LTL1; physiological direction left-to-right; by sequence model)
- Ruegeria sp. (strain TM1040) (Silicibacter sp.): metG, Methionine--tRNA ligase (Q1GEI7; physiological direction left-to-right; by sequence model)
- Ruthia magnifica subsp. Calyptogena magnifica: metG, Methionine--tRNA ligase (A1AWL4; physiological direction left-to-right; by sequence model)
- Saccharolobus islandicus (strain M.14.25 / Kamchatka #1) (Sulfolobus islandicus): metG, Methionine--tRNA ligase (C3MW97; physiological direction left-to-right; by sequence model)
- Saccharolobus solfataricus (strain ATCC 35092 / DSM 1617 / JCM 11322 / P2) (Sulfolobus solfataricus): metG, Methionine--tRNA ligase (Q9UWW2; physiological direction left-to-right; by sequence model)
- Saccharophagus degradans (strain 2-40 / ATCC 43961 / DSM 17024): metG, Methionine--tRNA ligase (Q21I21; physiological direction left-to-right; by sequence model)
- Saccharopolyspora erythraea (strain ATCC 11635 / DSM 40517 / JCM 4748 / NBRC 13426 / NCIMB 8594 / NRRL 2338): metG, Methionine--tRNA ligase (A4F7W6; physiological direction left-to-right; by sequence model)
- Salinibacter ruber (strain DSM 13855 / M31): metG, Methionine--tRNA ligase (Q2S2A3; physiological direction left-to-right; by sequence model)
- Salinispora arenicola (strain CNS-205): metG, Methionine--tRNA ligase (A8M218; physiological direction left-to-right; by sequence model)
- Salinispora tropica (strain ATCC BAA-916 / DSM 44818 / JCM 13857 / NBRC 105044 / CNB-440): metG, Methionine--tRNA ligase (A4X307; physiological direction left-to-right; by sequence model)
- Salmonella agona (strain SL483): metG, Methionine--tRNA ligase (B5EXZ5; physiological direction left-to-right; by sequence model)
- Salmonella arizonae (strain ATCC BAA-731 / CDC346-86 / RSK2980): metG, Methionine--tRNA ligase (A9MKV0; physiological direction left-to-right; by sequence model)
- Salmonella choleraesuis (strain SC-B67): metG, Methionine--tRNA ligase (Q57MI5; physiological direction left-to-right; by sequence model)
- Salmonella dublin (strain CT_02021853): metG, Methionine--tRNA ligase (B5FMX1; physiological direction left-to-right; by sequence model)
- Salmonella enteritidis PT4 (strain P125109): metG, Methionine--tRNA ligase (B5R0E7; physiological direction left-to-right; by sequence model)
- Salmonella gallinarum (strain 287/91 / NCTC 13346): metG, Methionine--tRNA ligase (B5RBZ5; physiological direction left-to-right; by sequence model)
- Salmonella heidelberg (strain SL476): metG, Methionine--tRNA ligase (B4T9X0; physiological direction left-to-right; by sequence model)
- Salmonella newport (strain SL254): metG, Methionine--tRNA ligase (B4SXY7; physiological direction left-to-right; by sequence model)
- Salmonella paratyphi A (strain AKU_12601): metG, Methionine--tRNA ligase (B5BE81; physiological direction left-to-right; by sequence model)
- Salmonella paratyphi A (strain ATCC 9150 / SARB42): metG, Methionine--tRNA ligase (Q5PJ43; physiological direction left-to-right; by sequence model)
- Salmonella paratyphi B (strain ATCC BAA-1250 / SPB7): metG, Methionine--tRNA ligase (A9N7I2; physiological direction left-to-right; by sequence model)
- Salmonella paratyphi C (strain RKS4594): metG, Methionine--tRNA ligase (C0Q0Y1; physiological direction left-to-right; by sequence model)
- Salmonella schwarzengrund (strain CVM19633): metG, Methionine--tRNA ligase (B4TNL2; physiological direction left-to-right; by sequence model)
- Salmonella typhi: metG, Methionine--tRNA ligase (Q8Z5C3; physiological direction left-to-right; by sequence model)
- Salmonella typhimurium (strain LT2 / SGSC1412 / ATCC 700720): metG, Methionine--tRNA ligase (Q8ZNN4; physiological direction left-to-right; by sequence model)
- Schizosaccharomyces pombe (strain 972 / ATCC 24843) (Fission yeast): SPAC27E2.06c, Probable methionine--tRNA ligase, mitochondrial (O14000); rar1, Probable methionine--tRNA ligase, cytoplasmic (Q9UUF2)
- Serratia proteamaculans (strain 568): metG, Methionine--tRNA ligase (A8GC37; physiological direction left-to-right; by sequence model)
- Shewanella amazonensis (strain ATCC BAA-1098 / SB2B): metG, Methionine--tRNA ligase (A1S798; physiological direction left-to-right; by sequence model)
- Shewanella baltica (strain OS155 / ATCC BAA-1091): metG, Methionine--tRNA ligase (A3D5E5; physiological direction left-to-right; by sequence model)
- Shewanella baltica (strain OS185): metG, Methionine--tRNA ligase (A6WP56; physiological direction left-to-right; by sequence model)
- Shewanella baltica (strain OS195): metG, Methionine--tRNA ligase (A9L4F6; physiological direction left-to-right; by sequence model)
- Shewanella baltica (strain OS223): metG, Methionine--tRNA ligase (B8E958; physiological direction left-to-right; by sequence model)
- Shewanella denitrificans (strain OS217 / ATCC BAA-1090 / DSM 15013): metG, Methionine--tRNA ligase (Q12MI8; physiological direction left-to-right; by sequence model)
- Shewanella frigidimarina (strain NCIMB 400): metG, Methionine--tRNA ligase (Q081H3; physiological direction left-to-right; by sequence model)
- Shewanella halifaxensis (strain HAW-EB4): metG, Methionine--tRNA ligase (B0TJ05; physiological direction left-to-right; by sequence model)
- Shewanella loihica (strain ATCC BAA-1088 / PV-4): metG, Methionine--tRNA ligase (A3QD92; physiological direction left-to-right; by sequence model)
- Shewanella oneidensis (strain ATCC 700550 / JCM 31522 / CIP 106686 / LMG 19005 / NCIMB 14063 / MR-1): metG, Methionine--tRNA ligase (Q8EDX2; physiological direction left-to-right; by sequence model)
- Shewanella pealeana (strain ATCC 700345 / ANG-SQ1): metG, Methionine--tRNA ligase (A8H3V2; physiological direction left-to-right; by sequence model)
- Shewanella putrefaciens (strain CN-32 / ATCC BAA-453): metG, Methionine--tRNA ligase (A4Y7K8; physiological direction left-to-right; by sequence model)
- Shewanella sediminis (strain HAW-EB3): metG, Methionine--tRNA ligase (A8FWN7; physiological direction left-to-right; by sequence model)
- Shewanella sp. (strain ANA-3): metG, Methionine--tRNA ligase (A0KW24; physiological direction left-to-right; by sequence model)
- Shewanella sp. (strain MR-4): metG, Methionine--tRNA ligase (Q0HJN6; physiological direction left-to-right; by sequence model)
- Shewanella sp. (strain MR-7): metG, Methionine--tRNA ligase (Q0HVY2; physiological direction left-to-right; by sequence model)
- Shewanella sp. (strain W3-18-1): metG, Methionine--tRNA ligase (A1RIY0; physiological direction left-to-right; by sequence model)
- Shewanella woodyi (strain ATCC 51908 / MS32): metG, Methionine--tRNA ligase (B1KQM2; physiological direction left-to-right; by sequence model)
- Shigella boydii serotype 18 (strain CDC 3083-94 / BS512): metG, Methionine--tRNA ligase (B2TVX7; physiological direction left-to-right; by sequence model)
- Shigella boydii serotype 4 (strain Sb227): metG, Methionine--tRNA ligase (Q323B4; physiological direction left-to-right; by sequence model)
- Shigella dysenteriae serotype 1 (strain Sd197): metG, Methionine--tRNA ligase (Q32EI8; physiological direction left-to-right; by sequence model)
- Shigella flexneri: metG, Methionine--tRNA ligase (Q83KH0; physiological direction left-to-right; by sequence model)
- Shigella flexneri serotype 5b (strain 8401): metG, Methionine--tRNA ligase (Q0T324; physiological direction left-to-right; by sequence model)
- Shigella sonnei (strain Ss046): metG, Methionine--tRNA ligase (Q3Z096; physiological direction left-to-right; by sequence model)
- Sodalis glossinidius (strain morsitans): metG, Methionine--tRNA ligase (Q2NUD0; physiological direction left-to-right; by sequence model)
- Sorangium cellulosum (strain So ce56) (Polyangium cellulosum (strain So ce56)): metG1, Methionine--tRNA ligase 1 (A9FBU8; physiological direction left-to-right; by sequence model)
- Staphylococcus aureus (strain COL): metG, Methionine--tRNA ligase (Q5HII6; physiological direction left-to-right; by sequence model)
- Staphylococcus aureus (strain MRSA252): metG, Methionine--tRNA ligase (Q6GJI1; physiological direction left-to-right; by sequence model)
- Staphylococcus aureus (strain MSSA476): metG, Methionine--tRNA ligase (Q6GBZ8; physiological direction left-to-right; by sequence model)
- Staphylococcus aureus (strain MW2): metG, Methionine--tRNA ligase (Q8NY00; physiological direction left-to-right; by sequence model)
- Staphylococcus aureus (strain Mu50 / ATCC 700699): metG, Methionine--tRNA ligase (P67578; physiological direction left-to-right; by sequence model)
- Staphylococcus aureus (strain N315): metG, Methionine--tRNA ligase (P67579; physiological direction left-to-right; by sequence model)
- Staphylococcus epidermidis (strain ATCC 12228 / FDA PCI 1200): metG, Methionine--tRNA ligase (Q8CQU3; physiological direction left-to-right; by sequence model)
- Staphylococcus epidermidis (strain ATCC 35984 / DSM 28319 / BCRC 17069 / CCUG 31568 / BM 3577 / RP62A): metG, Methionine--tRNA ligase (Q5HRR5; physiological direction left-to-right; by sequence model)
- Staphylococcus haemolyticus (strain JCSC1435): metG, Methionine--tRNA ligase (Q4L3E7; physiological direction left-to-right; by sequence model)
- Staphylococcus saprophyticus subsp. saprophyticus (strain ATCC 15305 / DSM 20229 / NCIMB 8711 / NCTC 7292 / S-41): metG, Methionine--tRNA ligase (Q49UZ9; physiological direction left-to-right; by sequence model)
- Stenotrophomonas maltophilia (strain K279a): metG, Methionine--tRNA ligase (B2FPT0; physiological direction left-to-right; by sequence model)
- Stenotrophomonas maltophilia (strain R551-3): metG, Methionine--tRNA ligase (B4SRG1; physiological direction left-to-right; by sequence model)
- Streptococcus pneumoniae (strain 70585): metG, Methionine--tRNA ligase (C1C727; physiological direction left-to-right; by sequence model)
- Streptococcus pneumoniae (strain ATCC BAA-255 / R6): metG, Methionine--tRNA ligase (P67581; physiological direction left-to-right; by sequence model)
- Streptococcus pneumoniae (strain CGSP14): metG, Methionine--tRNA ligase (B2IQ55; physiological direction left-to-right; by sequence model)
- Streptococcus pneumoniae serotype 4 (strain ATCC BAA-334 / TIGR4): metG, Methionine--tRNA ligase (P67580; physiological direction left-to-right; by sequence model)
- Streptococcus pyogenes serotype M1: metG, Methionine--tRNA ligase (Q9A178; physiological direction left-to-right; by sequence model)
- Streptococcus pyogenes serotype M18 (strain MGAS8232): metG, Methionine--tRNA ligase (Q8P298; physiological direction left-to-right; by sequence model)
- Streptococcus pyogenes serotype M3 (strain ATCC BAA-595 / MGAS315): metG, Methionine--tRNA ligase (P0DG48; physiological direction left-to-right; by sequence model)
- Streptococcus pyogenes serotype M3 (strain SSI-1): metG, Methionine--tRNA ligase (P0DG49; physiological direction left-to-right; by sequence model)
- Streptococcus pyogenes serotype M6 (strain ATCC BAA-946 / MGAS10394): metG, Methionine--tRNA ligase (Q5XDK8; physiological direction left-to-right; by sequence model)
- Streptomyces avermitilis (strain ATCC 31267 / DSM 46492 / JCM 5070 / NBRC 14893 / NCIMB 12804 / NRRL 8165 / MA-4680): metG, Methionine--tRNA ligase (Q82F60; physiological direction left-to-right; by sequence model)
- Streptomyces coelicolor (strain ATCC BAA-471 / A3(2) / M145): metG, Methionine--tRNA ligase (Q9F2I9; physiological direction left-to-right; by sequence model)
- Stutzerimonas stutzeri (strain A1501) (Pseudomonas stutzeri): metG, Methionine--tRNA ligase (A4VJ05; physiological direction left-to-right; by sequence model)
- Sulfolobus acidocaldarius (strain ATCC 33909 / DSM 639 / JCM 8929 / NBRC 15157 / NCIMB 11770): metG, Methionine--tRNA ligase (Q4J8M3; physiological direction left-to-right; by sequence model)
- Sulfurisphaera tokodaii (strain DSM 16993 / JCM 10545 / NBRC 100140 / 7) (Sulfolobus tokodaii): metG, Methionine--tRNA ligase (Q971C1; physiological direction left-to-right; by sequence model)
- Synechocystis sp. (strain ATCC 27184 / PCC 6803 / Kazusa): metG, Methionine--tRNA ligase (Q55729; physiological direction left-to-right; by sequence model)
- Takifugu rubripes (Japanese pufferfish) (Fugu rubripes): mars2, Methionine--tRNA ligase, mitochondrial (Q90YI3)
- Thermobifida fusca (strain YX): metG, Methionine--tRNA ligase (Q47SZ0; physiological direction left-to-right; by sequence model)
- Thermococcus kodakarensis (strain ATCC BAA-918 / JCM 12380 / KOD1) (Pyrococcus kodakaraensis (strain KOD1)): metG, Methionine--tRNA ligase (Q5JDZ7; physiological direction left-to-right; by sequence model)
- Thermococcus onnurineus (strain NA1): metG, Methionine--tRNA ligase (B6YUN0; physiological direction left-to-right; by sequence model)
- Thermofilum pendens (strain DSM 2475 / Hrk 5): metG, Methionine--tRNA ligase (A1RXT9; physiological direction left-to-right; by sequence model)
- Thermomicrobium roseum (strain ATCC 27502 / DSM 5159 / P-2): metG, Methionine--tRNA ligase (B9KZR0; physiological direction left-to-right; by sequence model)
- Thermoplasma acidophilum (strain ATCC 25905 / DSM 1728 / JCM 9062 / NBRC 15155 / AMRC-C165): metG, Methionine--tRNA ligase (Q9HJ12; physiological direction left-to-right; by sequence model)
- Thermoplasma volcanium (strain ATCC 51530 / DSM 4299 / JCM 9571 / NBRC 15438 / GSS1): metG, Methionine--tRNA ligase (Q979B7; physiological direction left-to-right; by sequence model)
- Thermosynechococcus vestitus (strain NIES-2133 / IAM M-273 / BP-1): metG, Methionine--tRNA ligase (P59081; physiological direction left-to-right; by sequence model)
- Thermotoga maritima (strain ATCC 43589 / DSM 3109 / JCM 10099 / NBRC 100826 / MSB8): metG, Methionine--tRNA ligase (O33925; physiological direction left-to-right; by sequence model)
- Thermus thermophilus (strain ATCC 27634 / DSM 579 / HB8): metG, Methionine--tRNA ligase (P23395; physiological direction left-to-right; by sequence model)
- Thiobacillus denitrificans (strain ATCC 25259 / T1): metG, Methionine--tRNA ligase (Q3SKG8; physiological direction left-to-right; by sequence model)
- Tolumonas auensis (strain DSM 9187 / NBRC 110442 / TA 4): metG, Methionine--tRNA ligase (C4LEX5; physiological direction left-to-right; by sequence model)
- Treponema denticola (strain ATCC 35405 / DSM 14222 / CIP 103919 / JCM 8153 / KCTC 15104): metG, Methionine--tRNA ligase (Q73NT9; physiological direction left-to-right; by sequence model)
- Treponema pallidum (strain DSM 117211 / Nichols): metG, Methionine--tRNA ligase (O83776; physiological direction left-to-right; by sequence model)
- Ureaplasma parvum serovar 3 (strain ATCC 700970): metG, Methionine--tRNA ligase (Q9PQU6; physiological direction left-to-right; by sequence model)
- Vairimorpha ceranae (strain BRL01) (Microsporidian parasite) (Nosema ceranae): NCER_101052, Probable methionine--tRNA ligase, cytoplasmic (C4V943)
- Verminephrobacter eiseniae (strain EF01-2): metG, Methionine--tRNA ligase (A1WRC4; physiological direction left-to-right; by sequence model)
- Vesicomyosocius okutanii subsp. Calyptogena okutanii (strain HA): metG, Methionine--tRNA ligase (A5CWL9; physiological direction left-to-right; by sequence model)
- Vibrio atlanticus (strain LGP32) (Vibrio splendidus (strain Mel32)): metG, Methionine--tRNA ligase (B7VLW8; physiological direction left-to-right; by sequence model)
- Vibrio campbellii (strain ATCC BAA-1116): metG, Methionine--tRNA ligase (A7MZT3; physiological direction left-to-right; by sequence model)
- Vibrio cholerae serotype O1 (strain ATCC 39315 / El Tor Inaba N16961): metG, Methionine--tRNA ligase (Q9KT69; physiological direction left-to-right; by sequence model)
- Vibrio cholerae serotype O1 (strain ATCC 39541 / Classical Ogawa 395 / O395): metG, Methionine--tRNA ligase (A5F2P8; physiological direction left-to-right; by sequence model)
- Vibrio parahaemolyticus serotype O3:K6 (strain RIMD 2210633): metG, Methionine--tRNA ligase (Q87N07; physiological direction left-to-right; by sequence model)
- Vibrio vulnificus (strain CMCP6): metG, Methionine--tRNA ligase (Q8D8F2; physiological direction left-to-right; by sequence model)
- Vibrio vulnificus (strain YJ016): metG, Methionine--tRNA ligase (Q7MM14; physiological direction left-to-right; by sequence model)
- Wigglesworthia glossinidia brevipalpis: metG, Methionine--tRNA ligase (Q8D219; physiological direction left-to-right; by sequence model)
- Xanthomonas campestris pv. campestris (strain 8004): metG, Methionine--tRNA ligase (Q4USM5; physiological direction left-to-right; by sequence model)
- Xanthomonas campestris pv. campestris (strain ATCC 33913 / DSM 3586 / NCPPB 528 / LMG 568 / P 25): metG, Methionine--tRNA ligase (Q8PAY7; physiological direction left-to-right; by sequence model)
- Xanthomonas campestris pv. campestris (strain B100): metG, Methionine--tRNA ligase (B0RWA1; physiological direction left-to-right; by sequence model)
- Xanthomonas citri pv. citri (strain 306): metG, Methionine--tRNA ligase (Q8PMP0; physiological direction left-to-right; by sequence model)
- Xanthomonas euvesicatoria pv. vesicatoria (strain 85-10) (Xanthomonas campestris pv. vesicatoria): metG, Methionine--tRNA ligase (Q3BVP1; physiological direction left-to-right; by sequence model)
- Xanthomonas oryzae pv. oryzae (strain KACC10331 / KXO85): metG, Methionine--tRNA ligase (Q5H1J3; physiological direction left-to-right; by sequence model)
- Xanthomonas oryzae pv. oryzae (strain MAFF 311018): metG, Methionine--tRNA ligase (Q2P4E9; physiological direction left-to-right; by sequence model)
- Xanthomonas oryzae pv. oryzae (strain PXO99A): metG, Methionine--tRNA ligase (B2SRQ4; physiological direction left-to-right; by sequence model)
- Xenopus laevis (African clawed frog): mars1, Methionine--tRNA ligase, cytoplasmic (Q6PF21; by similarity); mars2, Methionine--tRNA ligase, mitochondrial (Q7T0Z0)
- Xylella fastidiosa (strain 9a5c): metG, Methionine--tRNA ligase (Q9PFV8; physiological direction left-to-right; by sequence model)
- Xylella fastidiosa (strain M12): metG, Methionine--tRNA ligase (B0U472; physiological direction left-to-right; by sequence model)
- Xylella fastidiosa (strain M23): metG, Methionine--tRNA ligase (B2I7S0; physiological direction left-to-right; by sequence model)
- Xylella fastidiosa (strain Temecula1 / ATCC 700964): metG, Methionine--tRNA ligase (Q87B68; physiological direction left-to-right; by sequence model)
- Yersinia enterocolitica serotype O:8 / biotype 1B (strain NCTC 13174 / 8081): metG, Methionine--tRNA ligase (A1JTX6; physiological direction left-to-right; by sequence model)
- Yersinia pestis: metG, Methionine--tRNA ligase (Q8ZG01; physiological direction left-to-right; by sequence model)
- Yersinia pestis (strain Pestoides F): metG, Methionine--tRNA ligase (A4TKM9; physiological direction left-to-right; by sequence model)
- Yersinia pestis bv. Antiqua (strain Angola): metG, Methionine--tRNA ligase (A9R2M7; physiological direction left-to-right; by sequence model)
- Yersinia pestis bv. Antiqua (strain Antiqua): metG, Methionine--tRNA ligase (Q1C9T8; physiological direction left-to-right; by sequence model)
- Yersinia pestis bv. Antiqua (strain Nepal516): metG, Methionine--tRNA ligase (Q1CGU4; physiological direction left-to-right; by sequence model)
- Yersinia pseudotuberculosis serotype I (strain IP32953): metG, Methionine--tRNA ligase (Q66C72; physiological direction left-to-right; by sequence model)
- Yersinia pseudotuberculosis serotype IB (strain PB1/+): metG, Methionine--tRNA ligase (B2JZK3; physiological direction left-to-right; by sequence model)
- Yersinia pseudotuberculosis serotype O:1b (strain IP 31758): metG, Methionine--tRNA ligase (A7FJJ6; physiological direction left-to-right; by sequence model)
- Yersinia pseudotuberculosis serotype O:3 (strain YPIII): metG, Methionine--tRNA ligase (B1JPY8; physiological direction left-to-right; by sequence model)

Literature: PMID:8895587, PMID:1409632, PMID:3312199, PMID:10966471
